MNXR195593: Thymine transport inout via proton symport

Reaction: PMF [side 1] + thymine [side 1] = PMF [side 2] + thymine [side 2]
Mass and charge balanced. Transport between compartments.
Compounds:
- PMF (MNXM01; mnx:PMF), H, charge 1, SMILES [H+]
- thymine (MNXM1369302; chebi:17821), C5H6N2O2, charge 0, SMILES CC1=CNC(=O)NC1=O

The same reaction in each source database:
- BiGG THMt6 (Thymine transport inout via proton symport): H+ [cytosol] + Thymine C5H6N2O2 [cytosol] = H+ [extracellular] + Thymine C5H6N2O2 [extracellular]
- BiGG THYMt4pp (Thymine transport out via proton antiport periplasm): H+ [cytosol] + Thymine C5H6N2O2 [cytosol] = H+ [periplasm] + Thymine C5H6N2O2 [periplasm]
- MetaCyc TRANS-RXN-362 (thymine:proton symport): thymine [outside] + H+ [outside] <=> thymine [inside] + H+ [inside]
